Ortholog: coiled-coil domain-containing protein 85B
KEGG ortholog K16758
Symbol: CCDC85B

Functional classification:
- KEGG Orthology (KO) > Brite Hierarchies > Protein families: genetic information processing > Chromosome and associated proteins
- Chromosome and associated proteins > Eukaryotic type > Centrosome formation proteins > Other centriole associated proteins

Genes in model organisms:
- Homo sapiens (human): CCDC85B
- Mus musculus (house mouse): Ccdc85b
- Rattus norvegicus (rat): Ccdc85b
- Danio rerio (zebrafish): ccdc85b

References:
- Du X et al. DIPA, which can localize to the centrosome, associates with p78/MCRS1/MSP58 and acts as a repressor of gene transcription. Exp Mol Pathol 81:184-90 (2006) PMID:17014843
